Pathway figure: Wnt/GSK- 3B pathway
Paper: Glia and immune cell signaling in bipolar disorder: insights from neuropharmacology and molecular imaging to clinical application. C C Watkins, et al. Transl Psychiatry. 2014 Jan;4(1):e350. PMC3905229, F2
Automatic matches of the figure's words to Homo sapiens gene names (unchecked): APC, GSK3B, MAP1B
Automatic matches of the figure's words to Mus musculus gene names (unchecked): oh, Apc, Map1b

Caption: The Wnt/GSK- 3β pathway.
